A pathway in Canis familiaris.

Interactions (the order is not curated; it follows the arrows of the diagram):
1. TGFB2 is linked to TGFBR1
2. TGFBR1 -> MAP3K7
3. MAP3K7 -> MAP2K6
4. MAP2K6 -> MAPK14
5. MAPK14 -> PLA2G4A
6. MAPK14 -> MKNK1
7. MAPK14 -> MAPKAPK5
8. MAPK14 -> MAPK14 (Translocate)
9. MKNK1 -> Translation
10. MAPKAPK5 -> HSPB1
11. MAPK14 -> MAPKAPK2
12. MAPK14 -> RPS6KA5
13. MAPK14 -> ELK1
14. MAPK14 -> MEF2D
15. MAPK14 -> (MAX, MYC)
16. MAPK14 -> STAT1 (STAT4)
17. MAPK14 -> ATF2
18. MAPK14 -> DDIT3
19. MAPKAPK2 -> MAPKAPK2 (Translocate)
20. MAPKAPK2 -> CREB1
21. MAPKAPK2 -> HSPB1
22. RPS6KA5 -> CREB1
23. RPS6KA5 -> HMGN1
24. Stress: Osmotic shock g-radiation, Anisomycin -> CDC42
25. Stress: Osmotic shock g-radiation, Anisomycin -> RAC1
26. CDC42 -> MAP3K9
27. MAP3K9 -> MAP2K4
28. MAP3K9 -> MAP2K6
29. MAP2K4 -> MAPK14
30. RAC1 -> MAP3K9
31. RAC1 -> MAP3K1
32. MAP3K1 -> MAP2K4
33. (TRAF2, RIPK1, DAXX, TRADD) is linked to FASL, Inflammatory Cytokines, UV, etc.
34. (TRAF2, RIPK1, DAXX, TRADD) -> MAP3K5
35. MAP3K5 -> [Apoptosis]
36. MAP3K5 -> MAP2K6
37. (GRB2, SHC1, RASGRF1) is linked to HRAS
38. HRAS -> RAC1
39. RASGRF1 is linked to Growth Factors, UV Trophic Factors, etc.
40. Transcription factors drives transcription or translation of DNA transcription
41. DNA transcription -> Cytokines Production, Apoptosis, etc.

Genes and proteins (34): MAPKAPK2, GRB2, TRAF2, MAPKAPK5, HSPB1, SHC1, MAP2K6, MAP3K9, RAC1, TGFBR1, MEF2D, ATF2, STAT4, CREB1, MAP3K5, MKNK1, MAP3K7, RIPK1, RPS6KA5, MAPK14, ELK1, MAX, HRAS, CDC42, HMGN1, PLA2G4A, MAP2K4, DDIT3, RASGRF1, TGFB2, DAXX, MAP3K1, MYC, TRADD

This is the pathway: p38 MAPK signaling pathway
Canis familiaris pathway, WikiPathways WP1154
This pathway was inferred from Homo sapiens pathway WP400 (r95117)] with a 100.0% conversion rate.
Classified as: p38 MAPK signaling pathway

p38 MAPKs are members of the MAPK family that are activated by a variety of environmental stresses and inflammatory cytokines. Stress signals are delivered to this cascade by members of small GTPases of the Rho family (Rac, Rho, Cdc42). As with other MAPK cascades, the membrane-proximal component is a MAPKKK, typically a MEKK or a mixed lineage kinase (MLK). The MAPKKK phosphorylates and activated MKK3/5, the p38 MAPK kinase. MKK3/6 can also be activated directly by ASK1, which is stimulated by apoptotic stimuli. P38 MAK is involved in regulation of Hsp27 and MAPKAP-2 and several transcription factors including ATF2, STAT1, THE Max/Myc complex, MEF-2, ELK-1 and indirectly CREB via activation of MSK1.

Linked pathways: Apoptosis
Notes on components:
- RIPK1: receptor (TNFRSF)-interacting serine-threonine kinase 1
- RASGRF1: PDZ domain containing guanine nucleotide exchange
References:
- Herlaar E et al. (1999) p38 MAPK signalling cascades in inflammatory disease. Mol Med Today. PMID 10498912
- Ichijo H (1999) From receptors to stress-activated MAP kinases. Oncogene. PMID 10557099
- Kyriakis JM (1999) Making the connection: coupling of stress-activated ERK/MAPK (extracellular-signal-regulated kinase/mitogen-activated protein kinase) core signalling modules to extracellular stimuli and biological responses. Biochem Soc Symp. PMID 10207619
- Lewis TS et al. (2000) Identification of novel MAP kinase pathway signaling targets by functional proteomics and mass spectrometry. Mol Cell. PMID 11163208
- Li S et al. (1999) Cell-type-specific activation of p38 protein kinase cascades by the novel tumor promoter palytoxin. Toxicol Appl Pharmacol. PMID 10527909
- Roberson MS et al. (1999) Activation of the p38 mitogen-activated protein kinase pathway by gonadotropin-releasing hormone. Endocrinology. PMID 10067858
- Tibbles LA et al. (1999) The stress-activated protein kinase pathways. Cell Mol Life Sci. PMID 10487205
- Wysk M et al. (1999) Requirement of mitogen-activated protein kinase kinase 3 (MKK3) for tumor necrosis factor-induced cytokine expression. Proc Natl Acad Sci U S A. PMID 10097111